Alkane degradation in Alcanivorax borkumensis (strain ATCC 700651 / DSM 11573 / NCIMB 13689 / SK2)

Class: Hydrocarbon metabolism

Member: Putative methyl-accepting chemotaxis AlkN, gene ABO_0106, UniProt Q0VTI9
  Location: Membrane; Multi-pass membrane protein
  Function: Chemotactic-signal transducers respond to changes in the concentration of attractants and repellents in the environment, transduce a signal from the outside to the inside of the cell, and facilitate sensory adaptation through the variation of the level of methylation.
Member: Alkane 1-monooxygenase 1, gene alkB1 (ABO_2707), UniProt Q0VKZ3, EC 1.14.15.3
  octane + 2 reduced [rubredoxin] + O2 + 2 H(+) = 2 oxidized [rubredoxin] + octan-1-ol + H2O [RHEA:19341] PMID:14871210
  Cofactors: Fe(3+)
  Location: Cell inner membrane; Multi-pass membrane protein
  Function: Catalyzes the hydroxylation of n-alkanes and fatty acids in the presence of a NADH-rubredoxin reductase and rubredoxin. It preferably hydroxylases C5-C12 hydrocarbons.
Member: Alkane 1-monooxygenase 2, gene alkB2 (ABO_0122), UniProt Q0VTH3, EC 1.14.15.3
  octane + 2 reduced [rubredoxin] + O2 + 2 H(+) = 2 oxidized [rubredoxin] + octan-1-ol + H2O [RHEA:19341] PMID:14871210
  Cofactors: Fe(3+)
  Location: Cell inner membrane; Multi-pass membrane protein
  Function: Catalyzes the hydroxylation of n-alkanes in the presence of a NADH-rubredoxin reductase and rubredoxin. It preferably hydroxylases C8-C16 hydrocarbons.
Member: Rubredoxin-2, gene alkG (ABO_2708), UniProt Q0VKZ2
  Cofactors: Fe(3+)
  Location: Cytoplasm
  Function: Involved in the hydrocarbon hydroxylating system, which transfers electrons from NADH to rubredoxin reductase and then through rubredoxin to alkane 1 monooxygenase.
Member: HTH-type transcriptional regulator AlkS, gene alkS (ABO_2706), UniProt Q0VKZ4
  Function: This protein activates the expression of AlkB1 in the presence of alkanes.
Member: Rubredoxin-1, gene rubA (ABO_0163), UniProt Q0VTA9
  Cofactors: Fe(3+)
  Location: Cytoplasm
  Function: Involved in the hydrocarbon hydroxylating system, which transfers electrons from NADH to rubredoxin reductase and then through rubredoxin to alkane 1 monooxygenase.
Member: Rubredoxin-NAD(+) reductase, gene rubB (ABO_0162), UniProt Q0VTB0, EC 1.18.1.1
  2 reduced [rubredoxin] + NAD(+) + H(+) = 2 oxidized [rubredoxin] + NADH [RHEA:18597]
  Cofactors: FAD
  Location: Cytoplasm
